Signed pathway graph from Reactome. Organism: Homo sapiens.

activated thrombin (factor IIa) activates or gives rise to (+) F2RL3; F2RL2; F2R
F2R activates or gives rise to (+) F2R
F2RL2 activates or gives rise to (+) F2RL2
F2RL3 activates or gives rise to (+) F2RL3

Genes (3): F2R, F2RL2, F2RL3

Pathway: Thrombin-mediated activation of PARs